Pathway figure: Adaptive laboratory evolution accelerated glutarate production by Corynebacterium glutamicum
Paper: Adaptive laboratory evolution accelerated glutarate production by Corynebacterium glutamicum. Carina Prell, et al. Microb Cell Fact. 2021;20:97. PMC8112011, F1

Caption: Schematic representation of the metabolic pathway for glutarate production, flux enforcement by deletion of gdh (left panel) and ammonium assimilation by the GS/GOGAT system (right panel). Gene names are shown next to enzyme reactions (arrows), gene deletions are indicated by red crosses. Enzymes from P. stutzeri (dark grey), E. coli (light grey) and native enzymes (orange) are highlighted. gabT, GABA/5AVA amino transferase; gabD, succinate/glutarate-semialdehyde dehydrogenase; ldcC, l-lysine decarboxylase; patA, putrescine transaminase; patD, γ-aminobutyraldehyde dehydrogenase;glnA, glutamine synthetase (GS); gltBD, l-glutamic acid-2-oxoglutarate aminotransferase (GOGAT); gdh, l-glutamic acid dehydrogenase
